Or1e25 (MGI:MGI:3030218)
Organism: Mus musculus
Type: Gene Ontology causal activity model

Annotated activities:
- Or1e25 acts causally upstream of or within G protein-coupled receptor signaling pathway [PMID 14611657]
- Or1e25 acts causally upstream of or within sensory perception of smell [PMID 14611657]
- Or1e25 has olfactory receptor activity [PMID 14611657]
Other statements:
- Or1e25 (located in membrane) [PMID 14611657]